Predominant signaling pathways contributing to melanomagenesis and progression
Resistance to Molecularly Targeted Therapies in Melanoma. Meet Patel, et al. Cancers (Basel). 2021 Mar;13(5):1115. PMC7961479, F1

Predominant signaling pathways contributing to melanomagenesis and progression. Phosphorylation of receptor tyrosine kinases mesenchymal epithelial transition factor (c-MET), receptor-tyrosine kinase Kit (c-KIT) and vascular endothelial growth factor receptor (VEGFR) initiates signaling pathways resulting in proliferation, survival, motility, and angiogenesis. Activating mutations in downstream pathway components, such as reticular activating system (RAS), rapidly accelerated fibrosarcoma (RAF), and mitogen-activated protein kinase (MEK), confer constitutive pathway activation despite absence of growth signals [,,]. Activation of epithelial mesenchymal transition (EMT) has been implicated in acquired resistance to multiple drugs that target aberrant signaling.

Possible Homo sapiens genes, matched automatically to the figure's text: TSC2, RHEB, MTOR
Possible Mus musculus genes, matched automatically to the figure's text: ras, Tsc2, Rheb, Mtor
